# SMUG1
Organism: Homo sapiens
Identifier: Q53HV7
Protein name: Single-strand selective monofunctional uracil DNA glycosylase

Regulation collected from pathway and interaction resources:
1. Signalling regulators without a cited paper, each activates SMUG1: TDG, VRK3 [Wang]
2. AR (Androgen receptor) regulates transcription of SMUG1 [HTRIdb; PMID 20610535]
3. NFIC (Nuclear factor 1 C-type) induces transcription of SMUG1 [ExTRI, RegNetwork, TRED, TRRUST, DoRothEA confidence A; PMID 14642566]
4. Binding partners, no direction known: LMO2 [HuRI, IntAct; PMID 32296183]; NOXA1 [HuRI, IntAct; PMID 32296183]; RBPMS [HPRD, HuRI, InnateDB, SPIKE; PMID 16189514, 16713569]; TRIP13 [HPRD, SPIKE; PMID 16189514]; VAC14 [HuRI, IntAct; PMID 25416956, 29892012]

Intercellular roles and location: intracellular